Reaction: H+ + NADPH + O2 + Isopimara-7,15-dienol <-> 2 H2O + NADP+ + Isopimara-7,15-dienal (SABIO-RK)

Pinus taeda: abietadienol hydroxylase (EC 1.14.14.145), CYP720B1 (Q50EK6). Source: Loblolly pine abietadienol/abietadienal oxidase PtAO (CYP720B1) is a multifunctional, multisubstrate cytochrome P450 monooxygenase (PMID 15911762).
  NADPH + Isopimara-7,15-dienol + H+ + O2 => H2O + NADP+ + Isopimara-7,15-dienal; tissue sapling; rate law Michaelis-Menten; recombinant; pH 7.6, 30 °C; concentration(unknown compound) 0.1 mg/ml, concentration(Isopimara-7,15-dienol) 1.8e-07 to 3.6e-05 M, Km(Isopimara-7,15-dienol) 1.5e-06 ± 5e-07 M, Vmax 2.033e-09 ± 2.167e-10 mol s^-1 g^-1, concentration(NADPH) 0.0001 M